Pulmonary Carcinoids: Diagnostic and Therapeutic Approach
Pulmonary Carcinoids: Diagnostic and Therapeutic Approach. Francesco Petrella, et al. Cancers (Basel). 2025 Sep;17(17). PMC12427404, F5

mTOR pathway
